Reaction catalysed:
- N-terminal glycyl-[protein] + acetyl-CoA = N-terminal N(alpha)-acetylglycyl-[protein] + CoA + H(+)
- N-terminal L-alanyl-[protein] + acetyl-CoA = N-terminal N(alpha)-acetyl-L-alanyl-[protein] + CoA + H(+)
- N-terminal L-seryl-[protein] + acetyl-CoA = N-terminal N(alpha)-acetyl-L-seryl-[protein] + CoA + H(+)
- N-terminal L-valyl-[protein] + acetyl-CoA = N-terminal N(alpha)-acetyl-L-valyl-[protein] + CoA + H(+)
- N-terminal L-cysteinyl-[protein] + acetyl-CoA = N-terminal N(alpha)-acetyl-L-cysteinyl-[protein] + CoA + H(+)
- N-terminal L-threonyl-[protein] + acetyl-CoA = N-terminal N(alpha)-acetyl-L-threonyl-[protein] + CoA + H(+)
Rhea reactions: N-terminal glycyl-[protein] + acetyl-CoA = N-terminal N(alpha)-acetylglycyl-[protein] + CoA + H(+) (RHEA:50496); N-terminal L-alanyl-[protein] + acetyl-CoA = N-terminal N(alpha)-acetyl-L-alanyl-[protein] + CoA + H(+) (RHEA:50500); N-terminal L-seryl-[protein] + acetyl-CoA = N-terminal N(alpha)-acetyl-L-seryl-[protein] + CoA + H(+) (RHEA:50504); N-terminal L-valyl-[protein] + acetyl-CoA = N-terminal N(alpha)-acetyl-L-valyl-[protein] + CoA + H(+) (RHEA:50508); N-terminal L-cysteinyl-[protein] + acetyl-CoA = N-terminal N(alpha)-acetyl-L-cysteinyl-[protein] + CoA + H(+) (RHEA:50512); N-terminal L-threonyl-[protein] + acetyl-CoA = N-terminal N(alpha)-acetyl-L-threonyl-[protein] + CoA + H(+) (RHEA:50516)

Swiss-Prot proteins (20 in 12 organisms):
- Arabidopsis thaliana (Mouse-ear cress): NSI (Q7X9V3), GNAT4 (Q9ZV08), GNAT5 (Q9LR91), GNAT6 (Q8GUT5), GNAT7 (Q94AC8), GNAT10 (Q9C7G6), NAA10 (Q9FKI4)
- Bos taurus (Bovine): NAA10 (Q2KI14)
- Caenorhabditis elegans: daf-31 (O61219)
- Homo sapiens (Human): NAA10 (P41227), NAA11 (Q9BSU3)
- Mus musculus (Mouse): Naa10 (Q9QY36), Naa11 (Q3UX61)
- Mycobacterium tuberculosis (strain ATCC 25618 / H37Rv): rimI (I6YG32)
- Rattus norvegicus (Rat): Naa11 (Q4V8K3)
- Saccharolobus solfataricus (strain ATCC 35092 / DSM 1617 / JCM 11322 / P2) (Sulfolobus solfataricus): ard1 (Q980R9)
- Saccharomyces cerevisiae (strain ATCC 204508 / S288c) (Baker's yeast): ARD1 (P07347)
- Schizosaccharomyces pombe (strain 972 / ATCC 24843) (Fission yeast): ard1 (Q9UTI3)
- Sulfolobus acidocaldarius (strain ATCC 33909 / DSM 639 / JCM 8929 / NBRC 15157 / NCIMB 11770): Saci_0459 (Q4JBG0)
- Sulfurisphaera tokodaii (strain DSM 16993 / JCM 10545 / NBRC 100140 / 7) (Sulfolobus tokodaii): STK_02580 (Q976C3)

This is EC 2.3.1.255, N-terminal amino-acid N(alpha)-acetyltransferase NatA.
Class: Transferases (EC 2.-.-.-) > Acyltransferases (EC 2.3.-.-) > Transferring groups other than amino-acyl groups (EC 2.3.1.-)
Comments:
- N-terminal-acetylases (NATs) catalyze the covalent attachment of an acetyl moiety from acetyl-CoA to the free alpha-amino group at the N-terminus of a protein.
- This irreversible modification neutralizes the positive charge at the N-terminus and makes the N-terminal residue larger and more hydrophobic.
- The NatA complex is found in all eukaryotic organisms, and specifically targets N-terminal Ala, Gly, Cys, Ser, Thr, and Val residues, that became available after removal of the initiator methionine.
- Formerly EC 2.3.1.88.
